Reaction: (2Z,4Z)-2-amino-3-carboxymuconate 6-semialdehyde = H(+) + quinolinate + H2O
Mass and charge balanced.

The same reaction in each source database:
- BiGG: H+ + H2O H2O + Quinolinate = 2 Amino 3 carboxymuconate semialdehyde C7H6NO5
- KEGG: Quinolinate + H2O <=> 2-Amino-3-carboxymuconate semialdehyde
- Rhea: (2Z,4Z)-2-amino-3-carboxymuconate 6-semialdehyde = quinolinate + H2O + H(+)
- ModelSEED: H2O + H+ + Quinolinate = 2-Amino-3-carboxymuconate semialdehyde

Names: Quinolinate Synthase Eukaryotic; R04293; Quinolinate Synthase (Eukaryotic)

Source identifiers: BiGG QUILSYN, KEGG R04293, Rhea 25147, ModelSEED rxn02989
MetaNetX MNXR197749
